1-hydroxy-3-{[2-(1,1-dimethylallyl)-indol-3-yl]methyl}-4H,6H,7H,8H-pyrrolo[1,2-a]pyrazine = (+)-premalbrancheamide
Rhea reaction RHEA:62304

Participants:
- 1-hydroxy-3-{[2-(1,1-dimethylallyl)-indol-3-yl]methyl}-4H,6H,7H,8H-pyrrolo[1,2-a]pyrazine [1-hydroxy-3-{[2-(1,1-dimethylallyl)-indol-3-yl]methyl}-4H,6H,7H,8H-pyrrolo[1,2-a]pyrazin-2-ium]: CHEBI:145675; formula C21H26N3O, charge 1; SMILES C=CC(C)(C)c1[nH]c2ccccc2c1CC1=[NH+]C(O)=C2CCCN2C1
- (+)-premalbrancheamide [(+)-premalbrancheamide(1+)]: CHEBI:145658; formula C21H26N3O, charge 1; SMILES CC1(C)c2[nH]c3ccccc3c2C[C@@]23C[NH+]4CCC[C@]4(C[C@@H]12)C(=O)N3
Reaction SMILES (left to right): C=CC(C)(C)C1=C(CC2=[NH+]C(O)=C3CCCN3C2)C2=C(C=CC=C2)N1>>[H][C@@]12C[C@]34CCC[NH+]3C[C@@]1(CC1=C(NC3=CC=CC=C31)C2(C)C)NC4=O
Status: approved, chemically balanced.

Enzymes curated in Swiss-Prot (1 proteins, 1 organisms):
- Malbranchea aurantiaca: malC, Short-chain dehydrogenase/reductase malC (L0E4F8; physiological direction left-to-right; experimental; PMID:31548667)

Literature: PMID:31548667
